# hsa-let-7a-2*
Organism: Homo sapiens
Identifier: MIMAT0010195

Regulation collected from pathway and interaction resources:
- CEBPA (CCAAT/enhancer-binding protein alpha) regulates transcription of hsa-let-7a-2* [TransmiR; PMID 21365266]
- MYC (Myc proto-oncogene protein) represses transcription of hsa-let-7a-2* [TransmiR; PMID 21059911]
- YY1 (Transcriptional repressor protein YY1) represses transcription of hsa-let-7a-2* [TransmiR; PMID 23676502]